Rsph4a (MGI:MGI:3027894)
GO-CAM causal activity model. Organism: Mus musculus.

Annotated activities:
- Rsph4a acts causally upstream of or within maintenance of ciliary planar beating movement pattern (occurs in respiratory tract multiciliated cell; occurs in respiratory tract epithelium) [mutant phenotype: PMID 26506310, PMID 32203505]
- Rsph4a acts causally upstream of or within epithelial cilium movement involved in extracellular fluid movement (occurs in 9+2 motile cilium; occurs in respiratory tract multiciliated cell; occurs in respiratory tract epithelium) [mutant phenotype: PMID 26506310]
- Rsph4a acts causally upstream of or within maintenance of ciliary planar beating movement pattern (occurs in ependymal cell; occurs in brain ventricle) [mutant phenotype: PMID 32203505]
- Rsph4a acts causally upstream of or within maintenance of ciliary planar beating movement pattern (occurs in oviduct; occurs in ciliated columnar oviduct epithelium) [mutant phenotype: PMID 32203505]
Other statements:
- Rsph4a (part of radial spoke head (located in 9+2 motile cilium (part of respiratory tract epithelium; part of respiratory tract multiciliated cell))) [mutant phenotype: PMID 26506310]
- Rsph4a (part of radial spoke head 1) [direct assay: PMID 32203505]
- Rsph4a (part of radial spoke head 2) [direct assay: PMID 32203505]
- Rsph4a (part of radial spoke head 3) [direct assay: PMID 32203505]